Siroheme biosynthesis in Salmonella typhimurium (strain LT2 / SGSC1412 / ATCC 700720)

Class: Porphyrin-containing compound metabolism

Sub-pathway: precorrin-2 from uroporphyrinogen III
Step 1 of 1: Siroheme synthase, gene cysG (STM3477), UniProt P25924, EC 2.1.1.107, 1.3.1.76, 4.99.1.4
  uroporphyrinogen III + 2 S-adenosyl-L-methionine = precorrin-2 + 2 S-adenosyl-L-homocysteine + H(+) [RHEA:32459] PMID:14595395
  precorrin-2 + NAD(+) = sirohydrochlorin + NADH + 2 H(+) [RHEA:15613] PMID:14595395
  siroheme + 2 H(+) = sirohydrochlorin + Fe(2+) [RHEA:24360] PMID:14595395
  Function: Multifunctional enzyme that catalyzes the SAM-dependent methylations of uroporphyrinogen III at position C-2 and C-7 to form precorrin-2 via precorrin-1. Then it catalyzes the NAD-dependent ring dehydrogenation of precorrin-2 to yield sirohydrochlorin. Finally, it catalyzes the ferrochelation of sirohydrochlorin to yield siroheme.
  Evidence for the pathway: by sequence model

Sub-pathway: sirohydrochlorin from precorrin-2
Step 1 of 1: Siroheme synthase, gene cysG (STM3477), UniProt P25924, EC 2.1.1.107, 1.3.1.76, 4.99.1.4
  uroporphyrinogen III + 2 S-adenosyl-L-methionine = precorrin-2 + 2 S-adenosyl-L-homocysteine + H(+) [RHEA:32459] PMID:14595395
  precorrin-2 + NAD(+) = sirohydrochlorin + NADH + 2 H(+) [RHEA:15613] PMID:14595395
  siroheme + 2 H(+) = sirohydrochlorin + Fe(2+) [RHEA:24360] PMID:14595395
  Evidence for the pathway: by sequence model

Sub-pathway: siroheme from sirohydrochlorin
Step 1 of 1: Siroheme synthase, gene cysG (STM3477), UniProt P25924, EC 2.1.1.107, 1.3.1.76, 4.99.1.4
  uroporphyrinogen III + 2 S-adenosyl-L-methionine = precorrin-2 + 2 S-adenosyl-L-homocysteine + H(+) [RHEA:32459] PMID:14595395
  precorrin-2 + NAD(+) = sirohydrochlorin + NADH + 2 H(+) [RHEA:15613] PMID:14595395
  siroheme + 2 H(+) = sirohydrochlorin + Fe(2+) [RHEA:24360] PMID:14595395
  Function: Multifunctional enzyme that catalyzes the SAM-dependent methylations of uroporphyrinogen III at position C-2 and C-7 to form precorrin-2 via precorrin-1. Then it catalyzes the NAD-dependent ring dehydrogenation of precorrin-2 to yield sirohydrochlorin. Finally, it catalyzes the ferrochelation of sirohydrochlorin to yield siroheme.
  Evidence for the pathway: by sequence model
